Regulon: azlB regulon
Organism: Bacillus subtilis 168
Source: CoryneRegNet 7
Regulator gene: BSU_26720, transcriptional repressor of the azlBCD operon

Targets (1):
Operon starting at BSU_26720
  - azlB (BSU_26720), transcriptional repressor of the azlBCD operon: experimental (DBTBS), PMID 9287000
